KC7F2 compound
Homo sapiens, Comparative Toxicogenomics Database, MeSH C545729

Interactions in context:
- KC7F2 compound inhibits the reaction [Oxygen deficiency results in increased expression of HIF1A protein] (PMID 26974319)
- KC7F2 compound inhibits the reaction [Oxygen deficiency results in increased expression of IL1B mRNA] (PMID 26974319)
- KC7F2 compound inhibits the reaction [Oxygen deficiency results in increased secretion of IL1B protein] (PMID 26974319)
- KC7F2 compound inhibits the reaction [Oxygen deficiency results in increased expression of TNF mRNA] (PMID 26974319)
- KC7F2 compound inhibits the reaction [Oxygen deficiency results in increased secretion of TNF protein] (PMID 26974319)
- KC7F2 compound inhibits the reaction [Oxygen deficiency results in increased expression of VEGFA mRNA] (PMID 26974319)
